MNXR116540: N-acetyl-demethylphosphinothricin P-methyltransferase

Reaction: S-adenosyl-L-homocysteine + 5'-deoxyadenosine + N-Acetylbialaphos + L-methionine + Acceptor = 2 S-adenosyl-L-methionine + a reduced two electron carrier + N-Acetyldemethylphosphinothricin tripeptide
Not balanced or not checked.
EC numbers: 2.1.1.326 (N-acetyl-demethylphosphinothricin P-methyltransferase)

The same reaction in each source database:
- MetaCyc RXN-10839: 2 S-adenosyl-L-methionine + N-acetyldemethylphosphinothricin tripeptide + a reduced two electron carrier => N-acetylphosphinothricin tripeptide + 5'-deoxyadenosine + L-methionine + S-adenosyl-L-homocysteine + 2 H+ + an oxidized electron carrier
- ModelSEED rxn45176: 2 S-Adenosyl-L-methionine + N-acetyl-demethyl-PTT + Donor-H2 = S-Adenosyl-homocysteine + L-Methionine + 2 H+ + 5'-Deoxyadenosine + Acceptor + N-acetyl-PTT
